Organism: Vibrio vulnificus (strain YJ016)

Sub-pathway: L-valine from pyruvate
Step 2 of 4: Ketol-acid reductoisomerase (NADP(+)), gene ilvC (VV0035), UniProt Q7MQH3, EC 1.1.1.86
  (2R)-2,3-dihydroxy-3-methylbutanoate + NADP(+) = (2S)-2-acetolactate + NADPH + H(+) [RHEA:22068]
  (2R,3R)-2,3-dihydroxy-3-methylpentanoate + NADP(+) = (S)-2-ethyl-2-hydroxy-3-oxobutanoate + NADPH + H(+) [RHEA:13493]
  Cofactors: Mg(2+)
  Function: Involved in the biosynthesis of branched-chain amino acids (BCAA). Catalyzes an alkyl-migration followed by a ketol-acid reduction of (S)-2-acetolactate (S2AL) to yield (R)-2,3-dihydroxy-isovalerate. In the isomerase reaction, S2AL is rearranged via a Mg-dependent methyl migration to produce 3-hydroxy-3-methyl-2-ketobutyrate (HMKB). In the reductase reaction, this 2-ketoacid undergoes a metal-dependent reduction by NADPH to yield (R)-2,3-dihydroxy-isovalerate.
  Evidence for the pathway: by sequence model
Step 3 of 4: Dihydroxy-acid dehydratase, gene ilvD (VV3243), UniProt Q7MGI8, EC 4.2.1.9
  (2R)-2,3-dihydroxy-3-methylbutanoate => 3-methyl-2-oxobutanoate + H2O [RHEA:24809]
  (2R,3R)-2,3-dihydroxy-3-methylpentanoate => (S)-3-methyl-2-oxopentanoate + H2O [RHEA:27694]
  Cofactors: [2Fe-2S] cluster, Mg(2+)
  Function: Functions in the biosynthesis of branched-chain amino acids. Catalyzes the dehydration of (2R,3R)-2,3-dihydroxy-3-methylpentanoate (2,3-dihydroxy-3-methylvalerate) into 2-oxo-3-methylpentanoate (2-oxo-3-methylvalerate) and of (2R)-2,3-dihydroxy-3-methylbutanoate (2,3-dihydroxyisovalerate) into 2-oxo-3-methylbutanoate (2-oxoisovalerate), the penultimate precursor to L-isoleucine and L-valine, respectively.
  Evidence for the pathway: by sequence model

Pathway: L-valine biosynthesis (amino-acid biosynthesis) in Vibrio vulnificus (strain YJ016).
